Text mining of the figure suggests these Homo sapiens genes: PIK3CA, PIK3CB, PIK3CD, PIK3CG, PIK3R3, PIK3R4, PIK3R5, PIK3R6, PIK3R1, PIK3R2, MTOR, IGF1R

Caption: The pathway involved in the indirect effect of metformin in inhibition of cancel cell proliferation through the reduction of insulin/IGF1 axis.
Paper: Insulin/IGF Axis in Breast Cancer: Clinical Evidence and Translational Insights. Federica Biello, et al. Biomolecules. 2021 Jan;11(1):125. PMC7835955, F2
Pathway figure: Pathway involved in the indirect effect of metformin in inhibition of cancel cell proliferation through the reduction of insulin/IGF1 axis
